OptFlux repository model iOD907: Cyanoamino acid metabolism
Organism: Kluyveromyces lactis NRRL Y-1140
1 reaction and 2 genes.

1. R01887 C3 (gamma-Amino-gamma-cyanobutanoate+2H2O=>DL-Glutamate+NH3) (00572), EC 3.5.5.1
   2 C00001 H2O + C05715 gamma-Amino-gamma-cyanobutanoate → C00014 NH3 + C00302 DL-Glutamate  (cytoplasmic)
   Genes: NIT2_KLULA_KLLA0E15247g or NIT3_KLULA_KLLA0A02453g
   KEGG R01887